FBL: pathway-derived functional interactions
Reactome functional interaction network. Organism: Homo sapiens.

- FBL is acted on by [activation, catalysis] EXOSC10, EXOSC5, MTREX, XRN2.
- FBL is acted on by [activation, same complex, shared input] FCF1, HEATR1, NOL11, NOL6, RPS14, RPS2, RPS6, RPS7, RPS9, RRP36, RRP7A, UTP15, UTP18, UTP4, WDR43, WDR75.
- FBL is acted on by [activation] BOP1, FTSJ3, NCL, NIP7, NOL12, RBM28, RPS11, RPS13, RPS15A, RPS16, RPS23, RPS24, RPS27, RPS27L, RPS28, RPS3A, RPS5, RPS8, RRP1.
- FBL is acted on by [catalysis] C1D, EXOSC1, EXOSC2, EXOSC3, EXOSC4, EXOSC6, EXOSC7, EXOSC8, EXOSC9, MPHOSPH6.
- FBL is acted on by [expression control] REST.
- FBL is functionally linked, without direction, to [same complex] BMS1, DCAF13, DDX47, DDX49, DDX52, DHX37, EMG1, IMP3, IMP4, KRR1, MPHOSPH10, NOC4L, NOP14, NOP56, NOP58, PDCD11, PWP2, RCL1, RRP9, SNU13, TBL3, UTP11, UTP14A, UTP20, UTP25, UTP3, UTP6, WDR3, WDR36, WDR46.